Organism: Homo sapiens
Source: HPA subcellular, additional location

Members (2):
1. IVL, PSMA1

Category: Centrosome;Nuclear bodies